modulation, Extracellular Matrix Composition
Key event 1195, AOP-Wiki

Level of organisation: Cellular
Cell type: eukaryotic cell
Component: object extracellular matrix (GO:0031012), action morphological change
Upstream events: COL3A1 Signaling Pathway
Downstream events: Increase, Cell Proliferation; Increase, Liver fibrosis
Taxa (evidence): Homo sapiens, mouse
Life stages: Not Otherwise Specified
Sex: Unspecific

Part of:
- Estrogen receptor activation leading to breast cancer (AOP 200, as key event)
- Co-exposure to microplastics and cadmium leading to progression from NAFLD to liver tumorigenesis (AOP 638, as key event)

How it works:
Collagen is a structural protein in the supramolecular structure of the extracellular matrix (ECM). The expression of COL3A1 is closely associated with the remodelling of the ECM [1]. Meanwhile, integrin receptors serve as the primary molecular link between cells and the ECM, mediating intercellular interactions [2]. Hepatic fibrosis is characterized by excessive deposition of ECM proteins [3].

How it is measured or detected:
Histochemical Staining and Morphometric Analysis

Taxonomic applicability:
Collagen-mediated extracellular matrix assembly is known to be highly conserved throughout metazoan evolution and is evolutionarily ubiquitous from humans to lower invertebrates [4].

References:
1. Xu, R., Yang, E., Liang, H., Luo, S., Liu, Y., Khoong, Y., . . . Zan, T. (2024). ALKBH5‐mediated m6A demethylation ameliorates extracellular matrix deposition in cutaneous pathological fibrosis. Clinical and Translational Medicine, 14(9). doi:10.1002/ctm2.70016
2. Chastney, M. R., Kaivola, J., Leppänen, V.-M., & Ivaska, J. (2024). The role and regulation of integrins in cell migration and invasion. Nature Reviews Molecular Cell Biology, 26(2), 147-167. doi:10.1038/s41580-024-00777-1
3. Akkız, H., Gieseler, R. K., & Canbay, A. (2024). Liver Fibrosis: From Basic Science towards Clinical Progress, Focusing on the Central Role of Hepatic Stellate Cells. International Journal of Molecular Sciences, 25(14). doi:10.3390/ijms25147873
4. Exposito JY, Cluzel C, Garrone R, Lethias C. Evolution of collagens. Anat Rec. 2002 Nov 1;268(3):302-16. doi: 10.1002/ar.10162. PMID: 12382326.